MNXR162499: reaction in the MetaNetX namespace

Reaction: CO2 (MNXM13) + 3 lanosterol (MNXM736942) = 4 methylene group (MNXM61861) + 3 4,4-dimethyl-5alpha-cholesta-8,14,24-trien-3beta-ol (MNXM726167) + 2 H2O (WATER)
Mass and charge balanced.
Compounds:
- CO2 (MNXM13; chebi:16526), CO2, charge 0, SMILES O=C=O
- lanosterol (MNXM736942; chebi:16521), C30H50O, charge 0, SMILES CC(C)=CCC[C@@H](C)[C@H]1CC[C@@]2(C)C3=C(CC[C@]12C)[C@@]1(C)CC[C@H](O)C(C)(C)[C@@H]1CC3
- methylene group (MNXM61861; chebi:50728), CH2*2, charge 0, SMILES [*]C[*]
- 4,4-dimethyl-5alpha-cholesta-8,14,24-trien-3beta-ol (MNXM726167; chebi:17813), C29H46O, charge 0, SMILES CC(C)=CCC[C@@H](C)[C@H]1CC=C2C3=C(CC[C@@]21C)[C@@]1(C)CC[C@H](O)C(C)(C)[C@@H]1CC3
- H2O (WATER; mnx:WATER), H2O, charge 0, SMILES [H]O[H]

The same reaction in each source database:
- BiGG RE3181C: 2 H2O H2O + 3 4 4 dimethylcholesta 8 14 24 trienol C29H46O + 4 One Carbon Unit = CO2 CO2 + 3 Lanosterol C30H50O
